beta-funaltrexamine
Homo sapiens, Comparative Toxicogenomics Database, MeSH C024524

Interactions in context:
- beta-funaltrexamine inhibits the reaction [Morphine results in decreased expression of CCL5 protein] (PMID 11106302)

Effects on cell and tissue processes:
- beta-funaltrexamine inhibits the reaction [Morphine results in decreased cell chemotaxis], in Microglia, Cells, Cultured (PMID 11106302)
